Curated chemical-gene interactions, Comparative Toxicogenomics Database
Organism: Homo sapiens

The compound results in decreased activity of protein:
- F10 (PMID 16084352)

Compound: razaxaban (MeSH C500057)
